Regulon: yrkP regulon
Organism: Bacillus subtilis subsp. subtilis str. 168
Source: Abasy Atlas
Regulator gene: BSU26430, two-component response regulator [YrkQ]

Activated targets (7):
- psiE (BSU26410), phosphate starvation inducible protein: weak evidence
- yrkN (BSU26450), hypothetical protein: weak evidence
- yrkO (BSU26440), hypothetical protein: weak evidence
- ykcC (BSU12890), glycosyltransferase YkcC: weak evidence
- ykcB (BSU12880), mannosyltransferase YkcB: weak evidence
- yrkP (BSU26430), transcriptional regulator: weak evidence
- yrkQ (BSU26420), sensor histidine kinase: weak evidence
